(2S,3S,5R,10R,12S,14S,15R,16R)-2-amino-12,16-dimethylicosane-3,5,10,14,15-pentol + pyruvate = (3S,5R,10R,12S,14S,15R,16R)-3,5,10,14,15-pentahydroxy-12,16-dimethylicosan-2-one + L-alanine
Rhea reaction RHEA:51068

Participants:
- (2S,3S,5R,10R,12S,14S,15R,16R)-2-amino-12,16-dimethylicosane-3,5,10,14,15-pentol [(2S,3S,5R,10R,12S,14S,15R,16R)-2-amino-12,16-dimethylicosane-3,5,10,14,15-pentol(1+)]: CHEBI:62526; formula C22H48NO5, charge 1; SMILES CCCC[C@@H](C)[C@@H](O)[C@@H](O)C[C@@H](C)C[C@H](O)CCCC[C@@H](O)C[C@H](O)[C@H](C)[NH3+]
- pyruvate: CHEBI:15361; formula C3H3O3, charge -1; SMILES CC(=O)C(=O)[O-]
- (3S,5R,10R,12S,14S,15R,16R)-3,5,10,14,15-pentahydroxy-12,16-dimethylicosan-2-one: CHEBI:133941; formula C22H44O6, charge 0; SMILES CCCC[C@@H](C)[C@@H](O)[C@@H](O)C[C@@H](C)C[C@H](O)CCCC[C@@H](O)C[C@H](O)C(C)=O
- L-alanine [L-alanine zwitterion]: CHEBI:57972; formula C3H7NO2, charge 0; SMILES C[C@H]([NH3+])C(=O)[O-]
Reaction SMILES (left to right): CCCC[C@@H](C)[C@@H](O)[C@@H](O)C[C@@H](C)C[C@H](O)CCCC[C@@H](O)C[C@H](O)[C@H](C)[NH3+].CC(=O)C(=O)[O-]>>CCCC[C@@H](C)[C@@H](O)[C@@H](O)C[C@@H](C)C[C@H](O)CCCC[C@@H](O)C[C@H](O)C(C)=O.C[C@H]([NH3+])C(=O)[O-]
Status: approved, chemically balanced.
Cross-references: MetaCyc RXN-12266

Enzymes curated in Swiss-Prot (1 proteins, 1 organisms):
- Sphingopyxis macrogoltabida (Sphingomonas macrogoltabidus): fumI, Aminopentol aminotransferase (D2D3B2; experimental; PMID:21503761)

Literature: PMID:19922747, PMID:21503761
